Pathway figure: Production of unsaturated fatty acids
Paper: Bacterial Fatty Acid Synthesis and its Relationships with Polyketide Synthetic Pathways. John E. Cronan, et al. Methods Enzymol. ;459:395-433. PMC4095770, F5

Caption: Production of unsaturated fatty acids. Unsaturated fatty acids arise from a branch in the biosynthetic pathway at the 3-hydroxydecanoyl-ACP intermediate. FabA is a unique 3-hydroxyacyl-ACP dehydratase that is capable for forming trans-2-decenoyl-ACP and isomerizing this intermediate to cis-3-decenoyl-ACP. FabA is very selective for the 10-carbon substrates in vivo. FabB is absolutely required for the subsequent elongation of cis-3-decenoyl-ACP to 16:1-ACP. Interestingly, 16:1-ACP is a poor substrate for FabB, and its elongation to 18:1-ACP is controlled by the activity of FabF. FabF is a naturally temperature-sensitive enzyme, and this property account for the greater proportion of 18:1 in bacteria grown at low temperatures compared to those grown at higher temperatures. The trans-3-decenoyl-ACP is used by FabI followed by elongation by either FabB or FabF to form palmitic acid, the major saturated fatty acid in E. coli. The parentheses show isozymes from other bacteria that catalyze the reaction shown.
